A compound

[Properties]
- Formula: C11H15N2O8P
- Exact mass: 334.0566
- Mol weight: 334.22

[Reactions]
- NAD+ + H2O <=> AMP + this compound (R00103, EC 3.6.1.22, 3.6.1.9)
- ATP + this compound <=> Diphosphate + NAD+ (R00137, EC 2.7.7.1, 2.7.7.18)
- NAD+ + DNA(n) + 5'-Phospho-DNA(m) <=> AMP + this compound + DNA(n+m) (R00382, EC 6.5.1.2, 6.5.1.6)
- this compound + H2O <=> Nicotinamide + D-Ribose 5-phosphate (R01270, EC 3.2.2.14)
- this compound + Diphosphate <=> Nicotinamide + 5-Phospho-alpha-D-ribose 1-diphosphate (R01271, EC 2.4.2.12)
- this compound + H2O <=> Nicotinate D-ribonucleotide + Ammonia (R02322, EC 3.5.1.42)
- this compound + H2O <=> Nicotinamide-beta-riboside + Orthophosphate (R02323, EC 3.1.3.5, 3.1.3.-)
- ATP + Nicotinamide-beta-riboside <=> ADP + this compound (R02324, EC 2.7.1.22)

[Pathways]
- Nicotinate and nicotinamide metabolism (map00760)
- Metabolic pathways (map01100)

Name of this compound: Nicotinamide D-ribonucleotide
KEGG compound C00455
Also called: NMN; Nicotinamide mononucleotide; Nicotinamide ribonucleotide; Nicotinamide nucleotide; beta-Nicotinamide D-ribonucleotide; beta-Nicotinamide ribonucleotide; beta-Nicotinamide mononucleotide

[Cross-references]
- CAS: 1094-61-7
- PubChem: 3741
- ChEBI: 16171
- KNApSAcK: C00019694
- PDB-CCD: NMN[PDBj]
- J-GLOBAL: J9.877I
